# Rizatriptan sulfate (USAN)
KEGG drug D05740

[Properties]
  Formula: (C15H19N5)2. H2SO4. H2O
  Exact mass: 654.3060
  Mol weight: 654.79

[Efficacy]
  Antimigraine, Vasoconstrictor, Serotonin receptor agonist

[Targets]
  HTR1B
  HTR1D

[Pathways of the targets]
  Neuroactive ligand-receptor interaction (hsa04080)
  Serotonergic synapse (hsa04726)

[Class]
  Analgesic
  DG01484  5-HT1B-receptor agonist
  DG01485  5-HT1D-receptor agonist
  DG01518  5-HT1B/1D-receptor agonist
  DG01943  Triptan

[Classification]
  Anatomical Therapeutic Chemical (ATC) classification > N NERVOUS SYSTEM > N02 ANALGESICS > N02C ANTIMIGRAINE PREPARATIONS > N02CC Selective serotonin (5HT1) agonists > N02CC04 Rizatriptan
  Drug groups > Analgesic > DG01484  5-HT1B-receptor agonist > DG00838  Rizatriptan
  Drug groups > Analgesic > DG01485  5-HT1D-receptor agonist > DG00838  Rizatriptan
  Drug groups > Analgesic > DG01518  5-HT1B/1D-receptor agonist > DG00838  Rizatriptan
  Drug groups > Analgesic > DG01943  Triptan > DG00838  Rizatriptan
  Target-based classification of drugs > G Protein-coupled receptors > Rhodopsin family > Serotonin > HTR1B
  Target-based classification of drugs > G Protein-coupled receptors > Rhodopsin family > Serotonin > HTR1D

[Comment]
  Sumatriptan derivative
  ATC code: N02CC04
  Chemical structure group: DG00838
  Product (DG00838): D00675<JP/US>

[Cross-references]
  CAS: 159776-67-7
  PubChem: 47207401
  LigandBox: D05740
